Carcinoembryonic antigen-related cell adhesion molecule 1 (gene CEACAM1, UniProt P31809, HMDBP12672); also called Biliary glycoprotein 1, Biliary glycoprotein D, MHVR1, Murine hepatitis virus receptor, BGP-1, MHV-R

Organism: Mus musculus
Specific function: Cell adhesion protein that mediates homophilic cell adhesion in a calcium-independent manner (By similarity). Plays a role as coinhibitory receptor in immune response, insulin action and functions also as an activator during angiogenesis (PubMed:16680193, PubMed:17081782, PubMed:18544705, PubMed:21029969, PubMed:21081647, PubMed:22496641, PubMed:22962327, PubMed:23696226). Its coinhibitory receptor function is phosphorylation- and PTPN6 -dependent, which in turn, suppress signal transduction of associated receptors by dephosphorylation of their downstream effectors (PubMed:17081782, PubMed:21029969, PubMed:22496641). Plays a role in immune response, of T-cells, natural killer (NK) and neutrophils (PubMed:17081782, PubMed:23696226, PubMed:22496641, PubMed:21029969). Upon TCR/CD3 complex stimulation, inhibits TCR-mediated cytotoxicity by blocking granule exocytosis by mediating homophilic binding to adjacent cells, allowing interaction with and phosphorylation by LCK and interaction with the TCR/CD3 complex which recruits PTPN6 resulting in dephosphorylation of CD247 and ZAP70 (PubMed:22496641). Also inhibits T-cell proliferation and cytokine production through inhibition of JNK cascade and plays a crucial role in regulating autoimmunity and anti-tumor immunity by inhibiting T-cell through its interaction with HAVCR2 (PubMed:17081782). Upon natural killer (NK) cells activation, inhibit KLRK1-mediated cytolysis of CEACAM1-bearing tumor cells by trans-homophilic interactions with CEACAM1 on the target cell and lead to cis-interaction between CEACAM1 and KLRK1, allowing PTPN6 recruitment and then VAV1 dephosphorylation (PubMed:23696226). Upon neutrophils activation negatively regulates IL1B production by recruiting PTPN6 to a SYK-TLR4-CEACAM1 complex, that dephosphorylates SYK, reducing the production of reactive oxygen species (ROS) and lysosome disruption, which in turn, reduces the activity of the inflammasome (PubMed:22496641). Downregulates neutrophil production by acting as a coinhibitory receptor for CSF3R by downregulating the CSF3R-STAT3 pathway through recruitment of PTPN6 that dephosphorylates CSF3R (PubMed:21029969). Also regulates insulin action by promoting INS clearance and regulating lipogenesis in liver through regulating insulin signaling (PubMed:18544705). Upon INS stimulation, undergoes phosphorylation by INSR leading to INS clearance by increasing receptor-mediated insulin endocytosis. This inernalization promotes interaction with FASN leading to receptor-mediated insulin degradation and to reduction of FASN activity leading to negative regulation of fatty acid synthesis. INSR-mediated phosphorylation also provokes a down-regulation of cell proliferation through SHC1 interaction resulting in decrease coupling of SHC1 to the MAPK3/ERK1-MAPK1/ERK2 and phosphatidylinositol 3-kinase pathways (By similarity). Functions as activator in angiogenesis by promoting blood vessel remodeling through endothelial cell differentiation and migration and in arteriogenesis by increasing the number of collateral arteries and collateral vessel calibers after ischemia (PubMed:16680193, PubMed:22962327). Also regulates vascular permeability through the VEGFR2 signaling pathway resulting in control of nitric oxide production (PubMed:21081647). Downregulates cell growth in response to EGF through its interaction with SHC1 that mediates interaction with EGFR resulting in decrease coupling of SHC1 to the MAPK3/ERK1-MAPK1/ERK2 pathway (PubMed:15467833). Negatively regulates platelet aggregation by decreasing platelet adhesion on type I collagen through the GPVI-FcRgamma complex (PubMed:19008452). Inhibits cell migration and cell scattering through interaction with FLNA; interfers with the interaction of FLNA with RALA (By similarity). Mediates bile acid transport activity in a phosphorylation dependent manner (By similarity). Negatively regulates osteoclastogenesis (PubMed:25490771).Cell adhesion protein that mediates homophilic cell adhesion in a calcium-independent manner (PubMed:1633107). Promotes populations of T-cells regulating IgA production and secretion associated with control of the commensal microbiota and resistance to enteropathogens (PubMed:23123061).(Microbial infection) In case of murine coronavirus (MHV) infection, serves as receptor for MHV S1 spike glycoprotein.
Domains: V-set (PF07686), Ig_2 (PF13895)

Associated metabolites
Bile acid

Gene Ontology
Biological process: regulation of cell growth; cellular response to insulin stimulus; negative regulation of fatty acid biosynthetic process; bile acid and bile salt transport; blood vessel development; negative regulation of bone resorption; negative regulation of JNK cascade; positive regulation of JNK cascade; negative regulation of T cell receptor signaling pathway; regulation of phosphatidylinositol 3-kinase cascade; common myeloid progenitor cell proliferation; positive regulation of vasculogenesis; negative regulation of interleukin-2 production; negative regulation of vascular permeability; negative regulation of T cell proliferation; positive regulation of MAP kinase activity; negative regulation of T cell mediated cytotoxicity; negative regulation of protein kinase activity; regulation of ERK1 and ERK2 cascade; negative regulation of osteoclast differentiation; cell-cell junction organization; granulocyte colony-stimulating factor signaling pathway; insulin catabolic process; insulin receptor internalization; negative regulation of cytokine production; negative regulation of cytotoxic T cell degranulation; negative regulation of granulocyte differentiation; negative regulation of hepatocyte proliferation; negative regulation of interleukin-1 production; negative regulation of lipid biosynthetic process; negative regulation of natural killer cell mediated cytotoxicity directed against tumor cell target; negative regulation of platelet aggregation; regulation of blood vessel remodeling; regulation of endothelial cell differentiation; regulation of endothelial cell migration; regulation of epidermal growth factor receptor signaling pathway; regulation of homophilic cell adhesion; regulation of sprouting angiogenesis; wound healing, spreading of cells
Cellular component: integral to membrane; plasma membrane; cell surface; cell junction; apical plasma membrane; external side of plasma membrane; microvillus membrane; transport vesicle; cell-cell junction; adherens junction; lateral plasma membrane; basal plasma membrane; ciliary membrane
Molecular function: protein homodimerization activity; identical protein binding; viral receptor activity; calmodulin binding; protein kinase binding; bile acid transmembrane transporter activity; actin binding; protein dimerization activity; kinase binding; Toll-like receptor binding; filamin binding; granulocyte colony-stimulating factor receptor binding; protein phosphatase binding; protein tyrosine kinase binding

References
PMID 19349973, PMID 21183079, PMID 16944957, PMID 11501563, PMID 11994468, PMID 15467833, PMID 1719235, PMID 1633107, PMID 8500759, PMID 8380065, PMID 9867848, PMID 15331748, PMID 17081782, PMID 16680193, PMID 18544705, PMID 19008452, PMID 21029969, PMID 21081647, PMID 22962327, PMID 23123061, PMID 22496641, PMID 23696226, PMID 25490771, PMID 25908210, PMID 25363763, PMID 11980704